DNA modification: steps and enzymes across species

Class: Genetic information processing. Curated in 3 organisms.

Members:
- Beta-glucosyl-HMC-alpha-glucosyl-transferase (EC 2.4.1.-), 2 proteins
- DNA alpha-glucosyltransferase (EC 2.4.1.26), 1 protein: Transfers an alpha-D-glucosyl residue from UDP-glucose to a hydroxymethylcytosine residue in DNA.
- DNA beta-glucosyltransferase (EC 2.4.1.27), 1 protein: Transfers a beta-D-glucosyl residue from UDP-alpha-D-glucose to a hydroxymethylcytosine residue in DNA.
